Pathway figure: Calcium- and calcineurin-mediated podocyte injury
Paper: TRPC Channels in Proteinuric Kidney Diseases. Gentzon Hall, et al. Cells. 2020 Jan;9(1):44. PMC7016871, F3

Caption: Mechanisms of calcium- and calcineurin-mediated podocyte injury. The podocyte protein synaptopodin is an actin associated protein that plays a role in stabilizing the podocyte cytoskeleton. Synaptopodin is phosphorylated by protein kinase A (PKA) and calcium/calmodulin-dependent protein kinase II (CaMKII), which promotes 14-3-3 binding and protects synaptopodin from degradation by cathepsin L. Calcineurin dephosphorylates synaptopodin, which permits its degradation by cathepsin L and, in turn, destabilizes the actin cytoskeleton and promotes proteinuria. Calcineurin also causes podocyte apoptosis. The mechanisms of calcineurin-induced apoptosis are incompletely understood, but both BAD (Bcl-2-associated death promoter) and Drp1 (dynamin-related protein 1) play a role in preclinical disease models. Similar to synaptopodin, BAD is phosphorylated at a 14-3-3 docking site by Akt, which inhibits its activity. Calcineurin dephosphorylates BAD and induces apoptosis by the mitochondrial pathway. Drp1 is phosphorylated and inhibited by PKA. Dephosphorylation of Drp1 by calcineurin promotes apoptosis by inducing mitochondrial fragmentation. Lastly, recent studies suggest that the calcium-activated cysteine protease calpain plays a key role in promoting podocyte injury. Calpain degrades numerous cytoskeletal proteins including the large cytoskeletal protein talin-1. Calpain-induced talin-1 degradation destabilizes the podocyte cytoskeleton and impairs glomerular filtration barrier integrity.
